Relations of Homo sapiens MIR518C in Comparative Toxicogenomics Database, through Pathway Commons

MIR518C is affected by 17beta-estradiol [PMID 24877718]; PhIP [PMID 24877718]; Resveratrol [PMID 22016468]; benzo[a]pyrene [PMID 27901495]; progesterone [PMID 22950660].